Aromatic Acid Breakdown in Escherichia coli APEC O1
Subsystem of iAPECO1_1312, a genome-scale metabolic model of Escherichia coli APEC O1. It holds 1 reaction and 4 genes.

1. Phenylacetic acid transport via outer membrane porin (PACt1)
   Phenylacetic acid [extracellular space] <=> Phenylacetic acid [periplasm]
   Genes: APECO1_RS01370 or APECO1_RS04760 or APECO1_RS07795 or APECO1_RS12365